CDCA8: innate immunity interactions
Curated in InnateDB. Organism: Homo sapiens.

- CDCA8 interacts with ELAVL1 (physical association; CDCA8 rna). anti bait coimmunoprecipitation, epithelial cell, cervical cancer cell line, PMID 19322201